Reaction: PMF (MNXM01) [side 1] + aldehydo-D-glucose (MNXM1364062) [side 1] = PMF (MNXM01) [side 2] + aldehydo-D-glucose (MNXM1364062) [side 2]
Mass and charge balanced. Transport between compartments.
Compounds:
- PMF (MNXM01; mnx:PMF), H, charge 1, SMILES [H+]
- aldehydo-D-glucose (MNXM1364062; chebi:42758), C6H12O6, charge 0, SMILES O=C[C@H](O)[C@@H](O)[C@H](O)[C@H](O)CO

The same reaction in each source database:
- MetaCyc: D-glucose [outside] + H+ [outside] => D-glucose [inside] + H+ [inside]
- ModelSEED: H+ [outside] + D-Glucose [outside] = H+ [inside] + D-Glucose [inside]

Names: D-glucose:proton symport; TRANS-RXNBWI-115575.ce

Source identifiers: MetaCyc RXN0-7077, ModelSEED rxn29887
MetaNetX MNXR195437
